Transcription factor: ZNF2 (zinc finger protein 2)
Species: Homo sapiens
Database: CollecTRI
Content: signed transcription factor to target gene interactions collected from curated and text-mined resources

Targets with no sign in the literature, counted as activated by default (1):
- SULT1A1 (sulfotransferase family 1A member 1): ExTRI; PMID 11454732
